Microbial Technologies Employed for Biodegradation of Neonicotinoids in the Agroecosystem
Microbial Technologies Employed for Biodegradation of Neonicotinoids in the Agroecosystem. Sajjad Ahmad, et al. Front Microbiol. 2021;12:759439. PMC8675359, F6

Microbial metabolic pathway of thiamethoxam and their intermediate products.
